Organism: Homo sapiens
Source: UniProt tissue, tissue

Members (24):
1. BCORL1, CCDC65, CTAG1B, DAZ1, DAZ4, DDX3Y, EPPIN, EZHIP, GCNA, GOLGA6A, IGF2BP1, IGF2BP2, IGF2BP3, KIT, NANOS1, NANOS2, NLRP1, PARK7, PGK1, PRSS55, SEC31B, SPAG9, TEX101, TSPY1

Category: Spermatogonia